Bicarbonates
Homo sapiens, Comparative Toxicogenomics Database, MeSH D001639

Bicarbonates results in increased expression of protein:
- ADCY10 (PMID 15117409)

Bicarbonates results in decreased activity of protein:
- CFTR (PMID 15286085)

Interactions in context:
- ALB protein affects the reaction [[Iron co-treated with Bicarbonates] results in increased abundance of Malondialdehyde] (PMID 16027354)
- CA1 protein results in increased chemical synthesis of Bicarbonates (PMID 17826101)
- CA2 protein results in increased chemical synthesis of Bicarbonates (PMID 17826101)
- CA3 protein results in increased chemical synthesis of Bicarbonates (PMID 17826101)
- [Bicarbonates co-treated with Glutathione co-treated with Ascorbic Acid] results in increased activity of CFTR protein (PMID 32374624)
- CFTR protein mutant form results in decreased transport of Bicarbonates (PMID 11786964)
- CFTR protein results in increased transport of Bicarbonates (PMID 11786964)
- Cyclic AMP promotes the reaction [CFTR protein results in increased transport of Bicarbonates] (PMID 11786964)
- SLC26A3 protein affects the transport of Bicarbonates (PMID 12651923)
- Estradiol inhibits the reaction [SLC26A6 protein results in increased transport of Bicarbonates] (PMID 35500753)
- SLC26A6 protein results in increased transport of Bicarbonates (PMID 35500753)
- SLC4A2 protein affects the transport of [Chlorides co-treated with Bicarbonates] (PMID 11852051)
- [Bicarbonates co-treated with Carbon Dioxide] promotes the reaction [SOD1 protein binds to peroxycarbonic acid] (PMID 19243126)
- [[Bicarbonates co-treated with Carbon Dioxide] promotes the reaction [SOD1 protein binds to peroxycarbonic acid]] which results in increased reduction of peroxycarbonic acid (PMID 19243126)
- [[[Bicarbonates co-treated with Carbon Dioxide] promotes the reaction [SOD1 protein binds to peroxycarbonic acid]] which results in increased reduction of peroxycarbonic acid] which results in increased chemical synthesis of Carbonates (PMID 19243126)
- [Bicarbonates co-treated with Carbon Dioxide] promotes the reaction [SOD1 protein results in increased metabolism of Hydrogen Peroxide] (PMID 19243126)
- [Peroxynitrous Acid co-treated with Bicarbonates] results in decreased activity of SOD1 protein (PMID 11451436)
- [Peroxynitrous Acid co-treated with Bicarbonates] results in increased metabolism of SOD1 protein (PMID 11451436)
- [SOD1 protein results in increased metabolism of Hydrogen Peroxide] results in increased oxidation of [Bicarbonates co-treated with Carbon Dioxide] (PMID 19243126)
- [[SOD1 protein results in increased metabolism of Hydrogen Peroxide] results in increased oxidation of [Bicarbonates co-treated with Carbon Dioxide]] which results in increased chemical synthesis of Carbonates (PMID 19243126)

Effects on cell and tissue processes:
- [[Bicarbonates co-treated with Glutathione co-treated with Ascorbic Acid co-treated with lumacaftor co-treated with ivacaftor] results in increased cilium movement] which results in increased mucus secretion, in Bronchi, Epithelial Cells, Cells, Cultured (PMID 32374624)
- [Bicarbonates co-treated with Glutathione co-treated with Ascorbic Acid] results in increased cilium movement, in Bronchi, Epithelial Cells, Cells, Cultured (PMID 32374624)
- [[Bicarbonates co-treated with Glutathione co-treated with Ascorbic Acid] results in increased cilium movement] which results in increased mucus secretion, in Bronchi, Epithelial Cells, Cells, Cultured (PMID 32374624)
- [Bicarbonates co-treated with Glutathione] results in increased cilium movement, in Bronchi, Epithelial Cells, Cells, Cultured (PMID 32374624)
- [[Bicarbonates co-treated with Glutathione] results in increased cilium movement] which results in increased mucus secretion, in Bronchi, Epithelial Cells, Cells, Cultured (PMID 32374624)
- Bicarbonates promotes the reaction [[beta-N-methylamino-L-alanine affects reactive oxygen species metabolic process] which results in increased abundance of Reactive Oxygen Species], in Fetus, Brain, Neurons, Cells, Cultured (PMID 22885173)
- [Chlorides deficiency co-treated with Bicarbonates deficiency] inhibits the reaction [tin protoporphyrin IX results in increased transepithelial chloride transport], in Caco-2 Cells (PMID 17215323)
